AGR3 (Homo sapiens): relations recorded in Comparative Toxicogenomics Database

AGR3 is affected by 2,3,7,8-tetrachlorodibenzodioxine [PMID 17517823]; Bisphenol B [PMID 28591870]; Enterolactone [PMID 19167446]; N-nitrosodiethylamine [PMID 21527772]; Resveratrol [PMID 19167446]; aflatoxin M1 [PMID 30928695]; coumestrol [PMID 19167446]; hydrogen peroxide [PMID 20044591]; paracetamol [PMID 26690555]; rotenone [PMID 36586010]; silicon dioxide [PMID 25895662].